Compound: Tridihexethyl bromide
KEGG compound C11761

## Properties
Formula: C21H36NO. Br
Exact mass: 397.1980
Mol weight: 398.42

## Cross-references
PubChem: 13925
ChEBI: 9702
NIKKAJI: J2.777.037A
